Reaction: NADH + 3-dehydrocarnitine + H(+) = carnitine + NAD(+)
Mass and charge balanced.
Compounds:
- NADH (MNXM10; chebi:57945), C21H27N7O14P2, charge -2, SMILES NC(=O)C1=CN([C@@H]2O[C@H](COP(=O)([O-])OP(=O)([O-])OC[C@H]3O[C@@H](N4C=NC5=C4N=CN=C5N)[C@H](O)[C@@H]3O)[C@@H](O)[C@H]2O)C=CC1
- 3-dehydrocarnitine (MNXM1637; chebi:57885), C7H13NO3, charge 0, SMILES C[N+](C)(C)CC(=O)CC(=O)[O-]
- H(+) (MNXM1; mnx:PROTON), H, charge 1, SMILES [H+]
- carnitine (MNXM731667; chebi:17126), C7H15NO3, charge 0, SMILES C[N+](C)(C)CC(O)CC(=O)[O-]
- NAD(+) (MNXM8; chebi:57540), C21H26N7O14P2, charge -1, SMILES NC(=O)C1=CC=C[N+]([C@@H]2O[C@H](COP(=O)([O-])OP(=O)([O-])OC[C@H]3O[C@@H](N4C=NC5=C4N=CN=C5N)[C@H](O)[C@@H]3O)[C@@H](O)[C@H]2O)=C1

The same reaction in each source database:
- KEGG: Carnitine + NAD+ <=> 3-Dehydrocarnitine + NADH + H+
- Rhea: carnitine + NAD(+) = 3-dehydrocarnitine + NADH + H(+)
- ModelSEED: NAD + Carnitine = NADH + H+ + 3-Dehydrocarnitine

Names: carnitine:NAD+ 3-oxidoreductase; Carnitine:NAD+ 3-oxidoreductase; carnitine 3-dehydrogenase
EC numbers: 1.1.1.108 (carnitine 3-dehydrogenase)
Source identifiers: KEGG R02395, Rhea 19265, ModelSEED rxn39337
MetaNetX MNXR147646
